MNXR182757: TrnRxn_cpd30647

Reaction: iron dichloride tetrahydrate [side 1] = iron dichloride tetrahydrate [side 2]
Mass and charge balanced. Transport between compartments.
Compounds:
- iron dichloride tetrahydrate (MNXM156874; chebi:86249), H8Cl2FeO4, charge 0, SMILES Cl[Fe]Cl.[H]O[H].[H]O[H].[H]O[H].[H]O[H]

The same reaction in each source database:
- ModelSEED rxn39150 (TrnRxn_cpd30647): Iron (II) chloride tetrahydrate [inside] = Iron (II) chloride tetrahydrate [outside]
